Curated chemical-gene interactions, Comparative Toxicogenomics Database
Organism: Rattus norvegicus

Effects on cell and tissue processes:
- the compound inhibits the reaction [Dexamethasone results in increased apoptotic DNA fragmentation], in Lymphocytes, Cell Line, Tumor (PMID 7777588)
- the compound inhibits the reaction [[Polyribonucleotides results in increased RISC complex assembly] promotes the reaction [sodium arsenite results in increased negative regulation of cell-substrate adhesion]], in Kidney Tubules, Proximal, Epithelial Cells, Cell Line (PMID 30404558)
- the compound inhibits the reaction [[Polyribonucleotides results in increased RISC complex assembly] inhibits the reaction [sodium arsenite results in increased stress granule assembly]], in Kidney Tubules, Proximal, Epithelial Cells, Cell Line (PMID 30404558)
- the compound inhibits the reaction [[Polyribonucleotides results in increased RISC complex assembly] inhibits the reaction [[sodium arsenite results in increased stress granule assembly] which affects the localization of EIF3B protein]], in Kidney Tubules, Proximal, Epithelial Cells, Cell Line (PMID 30404558)
- the compound inhibits the reaction [[Polyribonucleotides results in increased RISC complex assembly] inhibits the reaction [[sodium arsenite results in increased stress granule assembly] which affects the localization of ELAVL1 protein]], in Kidney Tubules, Proximal, Epithelial Cells, Cell Line (PMID 30404558)
- the compound inhibits the reaction [[Polyribonucleotides results in increased RISC complex assembly] which results in decreased expression of HIF1A protein], in Kidney Tubules, Proximal, Epithelial Cells, Cell Line (PMID 30404558)
- the compound inhibits the reaction [[Polyribonucleotides results in increased RISC complex assembly] which results in decreased expression of HSF1 protein], in Kidney Tubules, Proximal, Epithelial Cells, Cell Line (PMID 30404558)
- the compound results in decreased RISC complex assembly, in Kidney Tubules, Proximal, Epithelial Cells, Cell Line (PMID 30404558)

Compound: Aurintricarboxylic Acid (MeSH D001312)
